Left side:
- cortisone: CHEBI:16962; formula C21H28O5, charge 0; SMILES C[C@]12CCC(=O)C=C1CC[C@@H]1[C@@H]2C(=O)C[C@@]2(C)[C@H]1CC[C@]2(O)C(=O)CO
- NADPH [NADPH(4−)]: CHEBI:57783; formula C21H26N7O17P3, charge -4; SMILES NC(=O)C1=CN([C@@H]2O[C@H](COP(=O)([O-])OP(=O)([O-])OC[C@H]3O[C@@H](n4cnc5c(N)ncnc54)[C@H](OP(=O)([O-])[O-])[C@@H]3O)[C@@H](O)[C@H]2O)C=CC1
- H(+) [hydron]: CHEBI:15378; formula H, charge 1; SMILES [H+]
Right side:
- cortisol: CHEBI:17650; formula C21H30O5, charge 0; SMILES C[C@]12CCC(=O)C=C1CC[C@@H]1[C@@H]2[C@@H](O)C[C@@]2(C)[C@H]1CC[C@]2(O)C(=O)CO
- NADP(+) [NADP(3−)]: CHEBI:58349; formula C21H25N7O17P3, charge -3; SMILES NC(=O)c1ccc[n+]([C@@H]2O[C@H](COP(=O)([O-])OP(=O)([O-])OC[C@H]3O[C@@H](n4cnc5c(N)ncnc54)[C@H](OP(=O)([O-])[O-])[C@@H]3O)[C@@H](O)[C@H]2O)c1
Reaction SMILES (left to right): [H][C@@]12CC[C@](O)(C(=O)CO)[C@@]1(C)CC(=O)[C@@]1([H])[C@@]2([H])CCC2=CC(=O)CC[C@@]21C.NC(=O)C1=CN([C@@H]2O[C@H](COP(=O)([O-])OP(=O)([O-])OC[C@H]3O[C@@H](N4C=NC5=C4N=CN=C5N)[C@H](OP(=O)([O-])[O-])[C@@H]3O)[C@@H](O)[C@H]2O)C=CC1.[H+]>>[H][C@@]12CC[C@](O)(C(=O)CO)[C@@]1(C)C[C@H](O)[C@@]1([H])[C@@]2([H])CCC2=CC(=O)CC[C@@]21C.NC(=O)C1=CC=C[N+]([C@@H]2O[C@H](COP(=O)([O-])OP(=O)([O-])OC[C@H]3O[C@@H](N4C=NC5=C4N=CN=C5N)[C@H](OP(=O)([O-])[O-])[C@@H]3O)[C@@H](O)[C@H]2O)=C1
Status: approved, chemically balanced.

Enzymes curated in Swiss-Prot (15 proteins, 12 organisms):
- Arabidopsis thaliana (Mouse-ear cress): HSD1, 11-beta-hydroxysteroid dehydrogenase 1A (P0DKC5; physiological direction left-to-right; experimental; PMID:17074428)
- Bos taurus (Bovine): HSD11B1L, Hydroxysteroid 11-beta-dehydrogenase 1-like protein (Q6Q7D1; physiological direction right-to-left; by similarity); 11-beta-hydroxysteroid dehydrogenase 1 (Q8HZJ8; physiological direction left-to-right and right-to-left; experimental; PMID:17470521)
- Cavia porcellus (Guinea pig): HSD11B1, 11-beta-hydroxysteroid dehydrogenase 1 (Q6QLL4; physiological direction left-to-right and right-to-left; experimental; PMID:10699594, PMID:19507261)
- Homo sapiens (Human): HSD11B1, 11-beta-hydroxysteroid dehydrogenase 1 (P28845; physiological direction left-to-right and right-to-left; experimental; PMID:11481269, PMID:12460758, PMID:15152005, PMID:15280030, PMID:17593962, PMID:21453287, PMID:27927697, PMID:30902677, PMID:8319583); HSD11B1L, Hydroxysteroid 11-beta-dehydrogenase 1-like protein (Q7Z5J1; physiological direction right-to-left; experimental; PMID:19436836)
- Oryctolagus cuniculus (Rabbit): HSD11B1, 11-beta-hydroxysteroid dehydrogenase 1 (Q7M3I4; physiological direction left-to-right and right-to-left; experimental; PMID:19456256)
- Saimiri sciureus (Common squirrel monkey): HSD11B1, 11-beta-hydroxysteroid dehydrogenase 1 (Q29608; physiological direction left-to-right and right-to-left; experimental; PMID:8319583)
- Danio rerio (Zebrafish) (Brachydanio rerio): hsd11b1l, Hydroxysteroid 11-beta-dehydrogenase 1-like protein (Q6PUF3; physiological direction right-to-left; by similarity)
- Gallus gallus (Chicken): HSD11B1L, Hydroxysteroid 11-beta-dehydrogenase 1-like protein (Q6PUF4; physiological direction right-to-left; by similarity)
- Macaca fascicularis (Crab-eating macaque) (Cynomolgus monkey): HSD11B1L, Hydroxysteroid 11-beta-dehydrogenase 1-like protein (Q6Q7D2; physiological direction right-to-left; by similarity)
- Ovis aries (Sheep): HSD11B1, 11-beta-hydroxysteroid dehydrogenase 1 (P51975; physiological direction left-to-right and right-to-left; by similarity)
- Xenopus laevis (African clawed frog): hsd11b1l-a, Hydroxysteroid 11-beta-dehydrogenase 1-like protein A (Q6P7J1; physiological direction right-to-left; by similarity); hsd11b1l-b, Hydroxysteroid 11-beta-dehydrogenase 1-like protein B (Q7SYS6; physiological direction right-to-left; by similarity)
- Xenopus tropicalis (Western clawed frog) (Silurana tropicalis): hsd11b1l, Hydroxysteroid 11-beta-dehydrogenase 1-like protein (A4IGM4; physiological direction right-to-left; by similarity)

Literature: PMID:23685396, PMID:30031147, PMID:15152005, PMID:17074428

These participants make up RHEA:68616: cortisone + NADPH + H(+) = cortisol + NADP(+)
Gene Ontology function: GO:0102196 cortisol dehydrogenase (NADP+) activity
Cross-references: Reactome R-HSA-194023.4; KEGG R02836; MetaCyc RXN-12085
Specific form of: an 11beta-hydroxysteroid + NADP(+) = an 11-oxosteroid + NADPH + H(+) (RHEA:11388)
